Reaction: UDPgalactose + Lipopolysaccharide <-> UDP + 1,3-alpha-D-Galactosyllipopolysaccharide (SABIO-RK)
MetaNetX Reaction: MNXR132659

Salmonella typhimurium: lipopolysaccharide 3-alpha-galactosyltransferase (EC 2.4.1.44).
  Lipopolysaccharide + UDPgalactose => 1,3-alpha-D-Galactosyllipopolysaccharide + UDP; rate law Michaelis-Menten; 37 °C; Km(UDPgalactose) 7e-05 M
  Lipopolysaccharide + UDPgalactose => 1,3-alpha-D-Galactosyllipopolysaccharide + UDP; rate law Michaelis-Menten; 37 °C; Km(UDPgalactose) 7.1e-05 M
  UDPgalactose + Lipopolysaccharide => 1,3-alpha-D-Galactosyllipopolysaccharide + UDP; rate law Michaelis-Menten; pH 8.5, 37 °C; concentration(UDPgalactose) 0 to 0.00012 M, Km(UDPgalactose) 7.4e-05 M, Vmax 2.5e-05 mol s^-1 g^-1
Also curated for: Salmonella typhimurium EC 2.4.1.44 lipopolysaccharide 3-alpha-galactosyltransferase (PMID 278982); Salmonella typhimurium EC 2.4.1.44 lipopolysaccharide 3-alpha-galactosyltransferase (PMID 4898284).